Caption: General acid catalyzed transition states for 1,2 shift on C2 hydroxyl carbocation and C3 hydroxyl carbocation on a paraherquamide model system. Various indole substituents are modeled (red, blue, green) as compared to a model without general acid (black). Energies are given in kcal/mol and distances in Å.
Paper: Molecular Basis for Spirocycle Formation in the Paraherquamide Biosynthetic Pathway. Amy E. Fraley, et al. J Am Chem Soc. ;142(5):2244-2252. PMC7065246, F7
Pathway figure: General acid catalyzed transition states for 1,2 shift on C2 hydroxyl carbocation and C3 hydroxyl carbocation on a paraherquamide model system
